MNXR114004: 6-deoxoteasterone,NADPH---hemoprotein reductase:oxygen oxidoreductase (7-oxateasterone-forming)

Reaction: 7-Oxateasterone + 3 [Oxidized NADPH---hemoprotein reductase] + 4 H2O = 3 [Reduced NADPH---hemoprotein reductase] + 6-Deoxoteasterone + 3 O2
Not balanced or not checked.
Compounds:
- 7-Oxateasterone (MNXM726211; chebi:81305), C28H48O5, charge 0, SMILES CC(C)[C@H](C)[C@@H](O)[C@H](O)[C@@H](C)C1CCC2C3COC(=O)C4C[C@@H](O)CC[C@]4(C)C3CC[C@@]21C
- [Oxidized NADPH---hemoprotein reductase] (MNXM729103; keggC:C03161)
- H2O (WATER; mnx:WATER), H2O, charge 0, SMILES [H]O[H]
- [Reduced NADPH---hemoprotein reductase] (MNXM728239; keggC:C03024)
- 6-Deoxoteasterone (MNXM735213; keggC:C15799), C28H50O3, charge 0, SMILES CC(C)[C@H](C)[C@@H](O)[C@H](O)[C@@H](C)[C@H]1CCC2[C@@H]3CC[C@H]4C[C@@H](O)CC[C@]4(C)[C@H]3CC[C@@]21C
- O2 (MNXM735438; chebi:15379), O2, charge 0, SMILES O=O
EC numbers: 1.14.-.-

The same reaction in each source database:
- KEGG R10684 (6-deoxoteasterone,NADPH---hemoprotein reductase:oxygen oxidoreductase (7-oxateasterone-forming)): 6-Deoxoteasterone + 3 Oxygen + 3 [Reduced NADPH---hemoprotein reductase] <=> 7-Oxateasterone + 4 H2O + 3 [Oxidized NADPH---hemoprotein reductase]
